Curated chemical-gene interactions, Comparative Toxicogenomics Database
Organism: Mus musculus

Interactions in context:
- the compound inhibits the reaction [bisphenol A results in increased expression of ACTB protein] (PMID 39527977)
- the compound inhibits the reaction [bisphenol A results in increased phosphorylation of CFL1 protein] (PMID 39527977)
- the compound inhibits the reaction [bisphenol A results in increased phosphorylation of LIMK1 protein] (PMID 39527977)
- [the compound co-treated with bisphenol A] results in decreased phosphorylation of MLC2 protein (PMID 39527977)
- [the compound co-treated with bisphenol A] results in decreased expression of PFN1 protein (PMID 39527977)
- the compound inhibits the reaction [bisphenol A results in increased expression of RHOA protein] (PMID 39527977)
- the compound inhibits the reaction [bisphenol A results in increased expression of ROCK2 protein] (PMID 39527977)
- the compound inhibits the reaction [4-nitro-3-cresol results in increased expression of XBP1 mRNA] (PMID 35910793)
- the compound inhibits the reaction [4-nitro-3-cresol results in increased expression of XBP1 protein] (PMID 35910793)

Effects on cell and tissue processes:
- the compound inhibits the reaction [bisphenol A results in increased positive regulation of actin filament polymerization], in Brain, Neural Crest, Cell Line, Tumor (PMID 39527977)
- the compound inhibits the reaction [bisphenol A results in increased positive regulation of stress fiber assembly], in Brain, Neural Crest, Cell Line, Tumor (PMID 39527977)

Compound: rhosin (MeSH C586690)
